EC 1.4.3.4: monoamine oxidase (BRENDA) (part 28 of 32)

Cloning:
- advantage of the expression in Pichia pastoris compared with the expression in Saccharomyces cerevisiae: a higher level of homogeneity of the isolated enzyme; Homo sapiens [Li 2002]
- development of expression systems for human MAO-B and MAO-A, e.g. overexpression in the outer mitochondrial membranes of a Pichia pastoris or a Saccharomyces cerevisiae yeast system; Homo sapiens [Edmondson 2009]
- DNA and amino acid sequence determination and analysis, phylogenetic analysis; Cyprinus carpio [Sugimoto 2010]
- expressed in COS-1 cells; Rattus norvegicus [Ochiai 2006]
- expressed in Escherichia coli BL21-Gold (DE3), BL21 Plyse, and BL21 Plysee cells; Aspergillus niger [Rios-Solis 2015]
- expressed in Pichia pastoris; Rattus norvegicus, Danio rerio, Homo sapiens [Wang 2009b, Aldeco 2011, Milczek 2011, Reis 2018]
- expressed in Pichia pastoris. Recombinant rMAOB, overexpressed in Pichia pastoris, is exclusively localized in the outer mitochondrial membrane of the Pichia cells; Rattus norvegicus [Upadhyay 2008b]
- expression in a human embryonic kidney cell line and expression in mammalian cells; Homo sapiens [Gottowik 1993]
- expression in Cos-1 cells; Rattus norvegicus [Ochiai 2006]
- expression in Esherichia coli, two forms of the enzyme: a catalytically active form exhibits similar properties as rat liver enzyme and an inactive form; Rattus norvegicus [Hirashiki 1995]
- expression in Pichia pastoris; Homo sapiens [Newton-Vinson 2000, Li 2002, McDonald 2010]
- expression in Saccharomyces cerevisiae; Homo sapiens [Li 2002, Nandigama 2001]
- expression in Saccharomyces cerevisiae BJ 2168; Rattus norvegicus [Ma 2002]
- expression in Saccharomyces cerevisiae YSA-1C; Rattus norvegicus [Hiro 1996]
- expression in Sf21 insect cells; Homo sapiens [Geha 2002]
- expression in yeast; Rattus norvegicus [Ma 2002]
- expression of hMAO-A and hMAO-B in insect cells BTI-TN-5B1-4 using the baculovirus infection system; Homo sapiens [Chimenti 2010a]
- expression of MAO-A and MAO-B in baculovirus infected BTI insect cells; Homo sapiens [Prins 2010, Maccioni 2010]
- expression of MAO-A in Pichia pastoris mitochondria; Homo sapiens [Upadhyay 2009]
- expression of MAO-B in Pichia pastoris mitochondria, recombinant MAO-B is situated on the cytosolic face of the outer membrane in Pichia mitochondria; Homo sapiens [Upadhyay 2009]
- expression of MAOA in Pichia pastoris KM71 cell mitochondria; Rattus norvegicus [Upadhyay 2008c]
- expression of MAOB in Pichia pastoris KM71 cell mitochondria; Rattus norvegicus [Upadhyay 2008c]
- expression of mutant enzymes in Pichia pastoris; Homo sapiens [Li 2006]
- expression of wild-type and mutant MAOA in Pichia pastoris KM71 cell mitochondria; Homo sapiens [Upadhyay 2008c]
- expression of wild-type and mutant MAOB in Pichia pastoris KM71 cell mitochondria; Homo sapiens [Upadhyay 2008c]
- expression of wild-type MAO A and mutant MAO A C374A in Pichia pastoris; Homo sapiens [Vintem 2005]
- functional expression of zMAO in Pichia pastoris mitochondria with the gene encoding zMAO under control of the methanol oxidase promotor; Danio rerio [Arslan 2010]
- high level expression in Pichia pastoris; Homo sapiens [Edmondson 2004]
- high-level expression in Pichia pastoris, higher expression level than in Saccharomyces cerevisiae and higher level of homogeneity of the isolated enzyme; Homo sapiens [Li 2002]
- MAO A is encoded on the X chromosome; Homo sapiens [Wu 2009]
- MAO A, expression in Pichia pastoris strain KM17H; Homo sapiens [Dunn 2008]
- MAO-A and MAO-B are products of two different genes; Homo sapiens [Powell 1991]
- MAOA gene, genotyping in relation to autism spectrum disorder, overview; Homo sapiens [Yoo 2009]
- monoamine oxidase A is cloned into the high copy yeast expression vector pEG-KT, to generate a GST MAO-A fusion protein; Homo sapiens [Dittmann 2004]
- not polymorphic for intron MAin2; Macaca mulatta, Macaca radiata, Saimiri sciureus, Saguinus oedipus, Cebus albifrons, Mandrillus sphinx, Miopithecus talapoin, Trachypithecus francoisi, Colobus guereza, Macaca sylvanus, Macaca maura [Hong 2008]
- not polymorphic for intron MAin2 (1 allele); Macaca fascicularis, Macaca fuscata, Macaca cyclopis, Macaca sinica, Macaca assamensis, Macaca arctoides, Macaca thibetana [Hong 2008]
- not polymorphic for intron MAin2 (2 alleles); Macaca nemestrina, Macaca silenus, Macaca brunnescens, Macaca hecki, Macaca nigra, Macaca ochreata, Macaca tonkeana [Hong 2008]
- not polymorphic for intron MBin2; Saimiri sciureus, Callithrix jacchus, Cebus albifrons, Mandrillus sphinx, Miopithecus talapoin, Trachypithecus francoisi, Colobus guereza, Macaca sylvanus [Hong 2008]
- not polymorphic for intron MBin2 (1 allele); Macaca radiata, Macaca thibetana [Hong 2008]
- not polymorphic for intron MBin2 (2 alleles); Macaca cyclopis, Macaca sinica, Macaca arctoides [Hong 2008]
- overexpression of MAO-A in Pichia pastoris strain KM71; Rattus norvegicus [Wang 2009b]
- polymorphic for intron MAin2; Callithrix jacchus, Pongo pygmaeus, Saguinus oedipus, Gorilla gorilla, Pan troglodytes, Hylobates lar [Hong 2008]
- polymorphic for intron MBin2; Macaca mulatta, Macaca fuscata, Pan troglodytes, Pongo pygmaeus, Macaca nemestrina, Gorilla gorilla, Macaca assamensis, Hylobates lar, Macaca silenus, Macaca brunnescens, Macaca hecki, Macaca nigra, Macaca ochreata, Macaca tonkeana, Macaca maura [Hong 2008]

Purification:
- ammonium sulfate precipitation, Sephadex G-25 gel filtration, DEAE Sephacel gel filtration, and hydroxyapatite column chromatography; Narcissus tazetta [Cui 2013]
- DEAE-Sepharose column chromatography; Rattus norvegicus [Wang 2009b]
- His-tagged rat enzyme and its mutants Y403A, Y402F, Y407A, Y407F, Y410A; Rattus norvegicus [Ma 2002]
- native MAO B from liver; Bos taurus [Edmondson 2009]
- purification of large quantities of recombinant enzyme from Pichia pastoris or Saccharomyces cerevisiae. Native MAO-A from placenta; Homo sapiens [Edmondson 2009]
- recombinant enzyme; Rattus norvegicus [Ma 2004a]
- recombinant MAO A from Pichia pastoris strain KM17H by anion exchange chromatography, ultrafiltration, and dialysis in presence of 20% glycerol and inhibitor D-amphetamine; Homo sapiens [Dunn 2008]
- recombinant MAO-A from Pichia pastoris strain KM71 outer mitochondrial membranes by Triton X-100 solubilization and anion exchange chromatography; Rattus norvegicus [Wang 2009b]
- recombinant wild-type and mutant MAOA from Pichia pastoris KM71 cell mitochondria partially as mitochondrial outer membrane-bound proteins; Homo sapiens [Upadhyay 2008c]
- recombinant wild-type and mutant MAOB from Pichia pastoris KM71 cell mitochondria partially as mitochondrial outer membrane-bound proteins; Homo sapiens [Upadhyay 2008c]
- recombinant zMAO from Pichia pastoris mitochondria to homogeneity from membranes by treatment with phospholipase A and Triton X-100, ultracentrifugation, and hydroxyapatite chromatography; Danio rerio [Arslan 2010]
- Sephadex G-25 gel filtration, DEAE Sephacel gel filtration, hydroxyapatitecolumn chromatography, Mono Q column chromatography, and TSK-GEL filtration; Avena sativa [Zhang 2012]

Application:
- analysis (both (R)-(-)- and (S)-(+)-1-(1-[11C]methyl-1H-pyrrol-2-yl)-2-phenyl-2-(1-pyrrolidinyl)ethanone are very promising tracers for positron emission tomography of the MAO-A enzyme in brain. The carbon-11-labeling reaction is fairly simple and robust. Yields of more than 1 GBq are routinely obtained and with high specific activity of the final product. The metabolism of (R)-(-)- and (S)-(+)-1-(1-[11C]methyl-1H-pyrrol-2-yl)-2-phenyl-2-(1-pyrrolidinyl)ethanone is relatively slow in plasma of living pigs, in contrast to [11C]harmine, which is difficult to detect in plasma at times after 10 min. Parametric maps of [11C](R)-(-)- and (S)-(+)-1-(1-[11C]methyl-1H-pyrrol-2-yl)-2-phenyl-2-(1-pyrrolidinyl)ethanone binding are qualitatively very comparable to those of [11C]harmine); Sus scrofa [Jensen 2008]
- analysis (kinetic assay for detection of MAO-A inhibitors in plant extracts using recombinant MAO-A expressed as GST-fusion protein in yesat); Homo sapiens [Dittmann 2004]
- analysis (on-line immobilized enzyme reactors can be used for the on-line screening of substances for MAO-A and substrate/inhibitor properties); Homo sapiens [Markoglou 2004]
- analysis (on-line immobilized enzyme reactors can be used for the on-line screening of substrances for MAO-A and substrate/inhibitor properties); Homo sapiens [Markoglou 2004]
- drug development (MAO-A is a target for a series of therapeutically valuable drugs. Thus, selective MAO-A inhibitors are used as antidepressants); Rattus norvegicus [Vilches-Herrera 2009]
- drug development (MAO-B is a target for a series of therapeutically valuable drugs. Thus, selective MAO-B inhibitors are used in the treatment of Parkinsons disease); Rattus norvegicus [Vilches-Herrera 2009]
- drug development (active monoamine oxidase inhibitors represent suitable leads for the development of drugs for neurodegenerative and neuropsychiatric disorders such as Parkinson's disease and depression. Monoamine oxidase inhibitors are also of interest for the treatment of prostate cancer, certain types of cardiomyopathies and Alzheimer's disease); Homo sapiens [Chirkova 2018]
- drug development (dual-target-directed drugs, compounds that inhibit MAO-B and antagonize A2A receptors, may have value in the management of Parkinson's disease, overview); Homo sapiens [Petzer 2009]
- drug development (indole and benzofuran derivatives are promising reversible MAO-B inhibitors with a possible role in the treatment of neurodegenerative diseases such as Parkinsons disease); Homo sapiens [Prins 2010]
- medicine (DRD4 and MAO-A genes may be involved in aggressive schizophrenic patients); Homo sapiens [Kersting 2007]
- medicine (MAO B is a stable trait marker for alcoholism. The associations obtained between platelet MAO B activity with executive neurocognitive task and hostility component may support the involvement of plateletMAOB activity in the further development of an impulsive cognitive style); Homo sapiens [Pombo 2008]
- medicine (MAO-A is a target for a series of therapeutically valuable drugs. Thus, selective MAO-A inhibitors are used as antidepressants); Rattus norvegicus [Vilches-Herrera 2009]
- medicine (MAO-B is a target for a series of therapeutically valuable drugs. Thus, selective MAO-B inhibitorsare used in the treatment of Parkinsons disease); Rattus norvegicus [Vilches-Herrera 2009]
- medicine (MAOA deficiency is associated with increased sleep apnea in mice and suggest that an acute or chronic excess of serotonin contributes to this phenotype); Mus musculus [Real 2007]
- medicine (MAOA genotype and cerebrospinal fluid testosterone interact to predict antisocial behaviors); Homo sapiens [Sjoeberg 2008]
- medicine (MAOA polymorphisms do not play a major role in pathogenesis of bipolar disorder or its clinical subtypes in Han Chinese); Homo sapiens [Huang 2008]
- medicine (MAOA-L (the low-expressing allele of the MAOA u-variable-number tandem repeat), by causing an ontogenic excess of 5-hydroxytryptamine, labilizes critical neural circuitry for social evaluation and emotion regulation, thereby amplifying the effects of adverse early-life experience and creating deleterious sociocognitive biases); Homo sapiens [Buckholtz 2008]
- medicine (MAOA-dependent metabolism of the biological amines may be partly related to high-activated MAO-A, allele 3, in the occurrence of fibromyalgia syndrome among Turkish population); Homo sapiens [Guersoy 2008]
- medicine (MPTP-induced apoptosis of neural progenitor cells in the subventricular zone and rostral migratory stream is, at least in part, involved in the mechanism of MAO-B-mediated conversion of MPTP into 1-methyl-4-phenylpyridinium in vivo); Mus musculus [He 2008]
- medicine (Rhodiola rosea roots have potent antidepressant activity by inhibiting MAO A and may also find application in the control of senile dementia by their inhibition of MAO B); Homo sapiens [van Diermen 2009]
- medicine (a significant association is found between the G-allele of 941G/T in MAO-A and attention deficit hyperactivity disorder (ADHD)); Homo sapiens [Xu 2007]
- medicine (aminoguanidine may be useful for treating obesity via its SSAO blocking properties); Rattus norvegicus [Prevot 2007]
- medicine (an atypical case of Norrie disease, consisting of a patient harboring a large submicroscopic deletion affecting not only the NDP gene but also the MAOA, MAOB, and EFHC2 genes, is described); Homo sapiens [Rodriguez-Revenga 2007]
- medicine (association study of MAO-A and frontotemporal dementia which does not support the notion that this gene has a major role in the predisposition to this form of dementia); Homo sapiens [Reif 2008]
- medicine (boys with the short (three-repeat) variant of the MAO-A gene, who had been maltreated/abused or came from families with poor relations, show significantly higher scores of alcohol-related problems. Both maltreatment and MAO-A genotype may be useful for the understanding of male adolescent alcohol-related problem behaviour); Homo sapiens [Nilsson 2007]
- medicine (brain MAO A correlates inversely with the multidimensional personality questionnaire trait measure of aggression (but not with other personality traits)); Homo sapiens [Alia-Klein 2008a]
- medicine (ethiology of schizophrenia and affective disorders e.g. Parkinson's disease and epilepsy); Homo sapiens [Balsa 1989]
- medicine (female patients homozygous for the A-allele of monoamine oxidase B have a significantly faster and more pronounced antidepressant treatment response than AG/GG-carriers. In paroxetine-treated females these differences remain statistically significant. In mirtazapine-treated females homozygous for the A-allele compared to AG/GG-carriers, HAMD-17 scores during the study period are constantly and markedly lower, but not statistically different. In males, no association between the MAOB A644G intron 13 SNP and antidepressant treatment response is detected. The MAOB A644G single nucleotide polymorphism is involved in the outcome of treatment with mirtazapine or paroxetine in females with major depression. If replicated, the MAOB A644G polymorphism could be considered useful for prospective confirmatory pharmacogenetic trials in patients with major depression); Homo sapiens [Tadic 2007]
- medicine (females with low platelet MAO-B activity show an increased risk of alcohol-related problem behaviour in an unfavourable environment); Homo sapiens [Nilsson 2008]
- medicine (gender-specific contribution of the more active MAO-A variable number tandem repeat (VNTR) variant to an increased vulnerability for complicated grief as a potential intermediate phenotype of major depression); Homo sapiens [Kersting 2007]
- medicine (high-activity MAO-A genotypes possibly by consecutively decreased serotonin and/or norepinephrine availability negatively influence antidepressant treatment response during the first six weeks of pharmacological treatment in female patients with Major Depression); Homo sapiens [Domschke 2008]
- medicine (individuals with less active MAOA-uVNTR alleles who are under chronic stress may be at increased risk for exhaustion of the hypothalamic-pituitary-adrenal response to such stress); Homo sapiens [Brummett 2008]
- medicine (interaction between the norepinephrine transporter and monoamine oxidase A polymorphisms, and novelty-seeking personality traits in Korean females); Homo sapiens [Lee 2008a]
- medicine (methylation of the MAOA promoter is associated with nicotine dependence and alcohol dependence in females); Homo sapiens [Philibert 2008]
- medicine (monoamine oxidase A gene polymorphism predicts adolescent outcome of attention-deficit/hyperactivity disorder); Homo sapiens [Li 2007]
- medicine (monoamine oxidase is an important drug target for the treatment of neurological disorders); Homo sapiens [Prins 2010]
- medicine (no association among this intergenic haplotype combination and suicidal behaviour in bipolar disorder); Homo sapiens [De Luca 2008]
- medicine (no difference in allelic distributions of two MAOA polymorphisms is found, the risk haplotype 114S is associated with bipolar affective disorder in male patients. The significance is not found in female patients with 114S haplotype. MAOA may have a gender-specific and small effect on the etiology of bipolar affective disorder in Taiwan); Homo sapiens [Lin 2008]
- medicine (no evidence for interaction between MAOA and childhood adversity for antisocial behavior); Homo sapiens [Prichard 2008]
- medicine (no significant evidence of association between the variable number tandem repeat and T941G polymorphisms and schizophrenia); Homo sapiens [Li 2008b]
- medicine (non-selective MAO and selective MAO-A inhibitors can induce 5-hydroxytryptamine syndrome in humans when co-administered with antidepressants. Furthermore, the risk of 5-hydroxytryptamine syndrome may be lower with the selective MAO-B inhibitor selegiline); Homo sapiens [Izumi 2007]
- medicine (platelet MAO activity may be a marker of severity of obsessive-compulsive disorder. Low platelet monoamine oxidase activity may be associated with aggressive obsessions in patients with obsessive-compulsive disorder); Homo sapiens [Arrojo 2007]
- medicine (presence of the long (4-repeat) variant of the MAO-A gene in females interacted significantly with an unfavourable environment (poor family relations or maltreatment/abuse/sexual abuse) to increase the risk for high scores of alcohol-related problems); Homo sapiens [Nilsson 2008]
- medicine (quantification of MAO-B activity may be a useful diagnostic tool for differentiating glial tumours from other types of brain tumours or surrounding normal brain tissue); Homo sapiens [Gabilondo 2008]
- medicine (selegiline is an effective and well-tolerated monoamine oxidase inhibitor for the treatment of depression. The selegiline transdermal system provides several advantages compared to orally administered monoamine oxidase inhibitors, including minimal interaction with dietary tyramine and prolonged exposure to the parent compound, while offering a favorable side effect profile. Treatment at the lowest effective dose of 6 mg/24 hours can be administered without the need for dietary modifications); Homo sapiens [Culpepper 2008]
- medicine (strongest evidence for the involvement of MAOB gene in the etiology of attention deficit hyperactivity disorder (ADHD), at least in Han Chinese population); Homo sapiens [Li 2008a]
- medicine (target for antidepressant and neuroprotective drugs); Homo sapiens [Herraiz 2005]
- medicine (the MAO B inhibitor rasagiline is initiated at 1 mg once-daily dosage as monotherap in early Parkinsons disease patients and at 0.51 mg once-daily as adjunctive to levodopa in advanced Parkinsons disease patients. Rasagiline treatment is not associated with cheese effect and up to 20 mg per day is well tolerated. In Parkinsons disease patients with hepatic impairment, rasagiline dosage should be carefully adjusted. Rasagiline should not be administered with other MAO inhibitors and coadministration with certain antidepressants and opioids should be avoided. This drug provides an additional tool for Parkinsons disease therapy improvement in motor performance); Homo sapiens [Lecht 2007]
- medicine (the MAO B inhibitor selegiline is efficacious in the therapeutic management of Parkinson's disease); Homo sapiens [Bortolato 2008]
- medicine (the MAO inhibitor moclobemide is promising in the therapeutic management of post-traumatic stress disorder and panic disorder); Homo sapiens [Bortolato 2008]

References:
[Powell 1991] Powell, J.F. Molecular biological studies of monoamine oxidase: structure and function (1991), Biochem. Soc. Trans., 19, 199-201.
[Newton-Vinson 2000] Newton-Vinson, P.; Hubalek, F.; Edmondson, D.E. High-level expression of human liver monoamine oxidase B in Pichia pastoris (2000), Protein Expr. Purif., 20, 334-345.
[Li 2002] Li, M.; Hubalek, F.; Newton-Vinson, P.; Edmondson, D.E. High-level expression of human liver monoamine oxidase A in Pichia pastoris: comparison with the enzyme expressed in Saccharomyces cerevisiae (2002), Protein Expr. Purif., 24, 152-162.
[Nandigama 2001] Nandigama, R.K.; Miller, J.R.; Edmondson, D.E. Loss of serotonin oxidation as a component of the altered substrate specificity in the Y444F mutant of recombinant human liver MAO A (2001), Biochemistry, 40, 14839-14846.
[Ma 2002] Ma, J.; Ito, A. Tyrosine residues near the FAD binding site are critical for FAD binding and for the maintenance of the stable and active conformation of rat monoamine oxidase A (2002), J. Biochem., 131, 107-111.
[Balsa 1989] Balsa, M.D.; Gomez, N.; Unzeta, M. Characterization of monoamine oxidase activity present in human granulocytes and lymphocytes (1989), Biochim. Biophys. Acta, 992, 140-144.
[Gottowik 1993] Gottowik, J.; Cesura, A.M.; Malherbe, P.; Lang, G.; Da Prada, M. Characterization of wild-type and mutant forms of human monoamine oxidase A and B expressed in a mammalian cell line (1993), FEBS Lett., 317, 152-156.
[Hirashiki 1995] Hirashiki, I.; Ogata, F.; Ito, A. Rat monoamine oxidase B expressed in Escherichia coli has a covalently-bound FAD (1995), Biochem. Mol. Biol. Int., 37, 39-44.
[Hiro 1996] Hiro, I.; Tsugeno, Y.; Hirashiki, I.; Ogata, F.; Ito, A. Characterization of rat monoamine oxidase A with noncovalently-bound FAD expressed in yeast cells (1996), J. Biochem., 120, 759-765.
[Ma 2004a] Ma, J.; Kubota, F.; Yoshimura, M.; Yamashita, E.; Nakagawa, A.; Ito, A.; Tsukihara, T. Crystallization and preliminary crystallographic analysis of rat monoamine oxidase A complexed with clorgyline (2004), Acta Crystallogr. Sect. D, 60, 317-319.
[Herraiz 2005] Herraiz, T.; Chaparro, C. Human monoamine oxidase is inhibited by tobacco smoke: beta-carboline alkaloids act as potent and reversible inhibitors (2005), Biochem. Biophys. Res. Commun., 326, 378-386.
[Edmondson 2004] Edmondson, D.E.; Mattevi, A.; Binda, C.; Li, M.; Hubalek, F. Structure and mechanism of monoamine oxidase (2004), Curr. Med. Chem., 11, 1983-1993.
[Geha 2002] Geha, R.M.; Chen, K.; Wouters, J.; Ooms, F.; Shih, J.C. Analysis of conserved active site residues in monoamine oxidase A and B and their three-dimensional molecular modeling (2002), J. Biol. Chem., 277, 17209-17216.
[Markoglou 2004] Markoglou, N.; Hsuesh, R.; Wainer, I.W. Immobilized enzyme reactors based upon the flavoenzymes monoamine oxidase A and B (2004), J. Chromatogr. B, 804, 295-302.
[Dittmann 2004] Dittmann, K.; Riese, U.; Hamburger, M. HPLC-based bioactivity profiling of plant extracts: a kinetic assay for the identification of monoamine oxidase-A inhibitors using human recombinant monoamine oxidase-A (2004), Phytochemistry, 65, 2885-2891.
[Li 2006] Li, M.; Binda, C.; Mattevi, A.; Edmondson, D.E. Functional role of the "aromatic cage" in human monoamine oxidase B: structures and catalytic properties of Tyr435 mutant proteins (2006), Biochemistry, 45, 4775-4784.
[Ochiai 2006] Ochiai, Y.; Itoh, K.; Sakurai, E.; Adachi, M.; Tanaka, Y. Substrate selectivity of monoamine oxidase A, monoamine oxidase B, diamine oxidase, and semicarbazide-sensitive amine oxidase in COS-1 expression systems (2006), Biol. Pharm. Bull., 29, 2362-2366.
[Vintem 2005] Vintem, A.P.; Price, N.T.; Silverman, R.B.; Ramsay, R.R. Mutation of surface cysteine 374 to alanine in monoamine oxidase A alters substrate turnover and inactivation by cyclopropylamines (2005), Bioorg. Med. Chem., 13, 3487-3495.
[Nilsson 2007] Nilsson, K.W.; Sjoeberg, R.L.; Wargelius, H.L.; Leppert, J.; Lindstroem, L.; Oreland, L. The monoamine oxidase A (MAO-A) gene, family function and maltreatment as predictors of destructive behaviour during male adolescent alcohol consumption (2007), Addiction, 102, 389-398.
[Bortolato 2008] Bortolato, M.; Chen, K.; Shih, J.C. Monoamine oxidase inactivation: From pathophysiology to therapeutics (2008), Adv. Drug Deliv. Rev., 60, 1527-1533.
[Pombo 2008] Pombo, S.; Levy, P.; Bicho, M.; Ismail, F.; Cardoso, J.M. Neuropsychological function and platelet monoamine oxidase activity levels in type I alcoholic patients (2008), Alcohol Alcohol., 43, 423-430.
[Rodriguez-Revenga 2007] Rodriguez-Revenga, L.; Madrigal, I.; Alkhalidi, L.S.; Armengol, L.; Gonzalez, E.; Badenas, C.; Estivill, X.; Mila, M. Contiguous deletion of the NDP, MAOA, MAOB, and EFHC2 genes in a patient with Norrie disease, severe psychomotor retardation and myoclonic epilepsy (2007), Am. J. Med. Genet. A, 143A, 916-920.
[Li 2007] Li, J.; Kang, C.; Zhang, H.; Wang, Y.; Zhou, R.; Wang, B.; Guan, L.; Yang, L.; Faraone, S.V. Monoamine oxidase A gene polymorphism predicts adolescent outcome of attention-deficit/hyperactivity disorder (2007), Am. J. Med. Genet. B Neuropsychiatr. Genet., 144B, 430-433.
[Li 2008a] Li, J.; Wang, Y.; Hu, S.; Zhou, R.; Yu, X.; Wang, B.; Guan, L.; Yang, L.; Zhang, F.; Faraone, S.V. The monoamine oxidase B gene exhibits significant association to ADHD (2008), Am. J. Med. Genet. B Neuropsychiatr. Genet., 147, 370-374.
[Li 2008b] Li, D.; He, L. Meta-study on association between the monoamine oxidase A gene (MAOA) and schizophrenia (2008), Am. J. Med. Genet. B Neuropsychiatr. Genet., 147B, 174-178.
[Prichard 2008] Prichard, Z.; Mackinnon, A.; Jorm, A.F.; Easteal, S. No evidence for interaction between MAOA and childhood adversity for antisocial behavior (2008), Am. J. Med. Genet. B Neuropsychiatr. Genet., 147B, 228-232.
[Philibert 2008] Philibert, R.A.; Gunter, T.D.; Beach, S.R.; Brody, G.H.; Madan, A. MAOA methylation is associated with nicotine and alcohol dependence in women (2008), Am. J. Med. Genet. B Neuropsychiatr. Genet., 147B, 565-570.
[Lin 2008] Lin, Y.M.; Davamani, F.; Yang, W.C.; Lai, T.J.; Sun, H.S. Association analysis of monoamine oxidase A gene and bipolar affective disorder in Han Chinese (2008), Behav. Brain Funct., 4, 21.
[Brummett 2008] Brummett, B.H.; Boyle, S.H.; Siegler, I.C.; Kuhn, C.M.; Surwit, R.S.; Garrett, M.E.; Collins, A.; Ashley-Koch, A.; Williams, R.B. HPA axis function in male caregivers: Effect of the monoamine oxidase-A gene promoter (MAOA-uVNTR) (2008), Biol. Psychol., 79, 250-255.
[Xu 2007] Xu, X.; Brookes, K.; Chen, C.; Huang, Y.; Wu, Y.; Asherson, P. Association study between the monoamine oxidase A gene and attention deficit hyperactivity disorder in Taiwanese samples (2007), BMC Psychiatry, 7, 10.
[Nilsson 2008] Nilsson, K.W.; Wargelius, H.L.; Sjoeberg, R.L.; Leppert, J.; Oreland, L. The MAO-A gene, platelet MAO-B activity and psychosocial environment in adolescent female alcohol-related problem behaviour (2008), Drug Alcohol Depend., 93, 51-62.
[Huang 2008] Huang, S.Y.; Lin, M.T.; Shy, M.J.; Lin, W.W.; Lin, F.Y.; Lu, R.B. Neither single-marker nor haplotype analyses support an association between monoamine oxidase A gene and bipolar disorder (2008), Eur. Arch. Psychiatry Clin. Neurosci., 258, 350-356.
[De Luca 2008] De Luca, V.; Tharmaligam, S.; Strauss, J.; Kennedy, J.L. 5-ht2c receptor and mao-a interaction analysis: no association with suicidal behaviour in bipolar patients (2008), Eur. Arch. Psychiatry Clin. Neurosci., 258, 428-433.
[Reif 2008] Reif, A.; Scarpini, E.; Venturelli, E.; Toepner, T.; Fenoglio, C.; Lesch, K.P.; Galimberti, D. The functional MAOA-uVNTR promoter polymorphism in patients with frontotemporal dementia (2008), Eur. J. Neurol., 15, 637-639.
[Izumi 2007] Izumi, T.; Iwamoto, N.; Kitaichi, Y.; Kato, A.; Inoue, T.; Koyama, T. Effects of co-administration of antidepressants and monoamine oxidase inhibitors on 5-HT-related behavior in rats (2007), Eur. J. Pharmacol., 565, 105-112.
[Arrojo 2007] Arrojo, M.; Baca-Garcia, E.; Perez-Rodriguez, M.M.; Dolengevich-Segal, H.; Navio-Acosta, M.; Rodriguez-Salgado, B.; Saiz-Ruiz, J. Platelet monoamine oxidase activity in obsessive-compulsive disorder (2007), Eur. Psychiatry, 22, 525-529.
[Hong 2008] Hong, K.W.; Hayasaka, I.; Murayama, Y.; Ito, S.; Inoue-Murayama, M. Comparative analysis of monoamine oxidase intronic polymorphisms in primates (2008), Gene, 418, 9-14.
[Jensen 2008] Jensen, S.B.; Di Santo, R.; Olsen, A.K.; Pedersen, K.; Costi, R.; Cirilli, R.; Cumming, P. Synthesis and cerebral uptake of 1-(1-[(11)C]methyl-1H-pyrrol-2-yl)-2-phenyl-2-(1-pyrrolidinyl)ethanone, a novel tracer for positron emission tomography studies of monoamine oxidase type A (2008), J. Med. Chem., 51, 1617-1622.
[Alia-Klein 2008a] Alia-Klein, N.; Goldstein, R.Z.; Kriplani, A.; Logan, J.; Tomasi, D.; Williams, B.; Telang, F.; Shumay, E.; Biegon, A.; Craig, I.W.; Henn, F.; Wang, G.J.; Volkow, N.D.; Fowler, J.S. Brain monoamine oxidase A activity predicts trait aggression (2008), J. Neurosci., 28, 5099-5104.
[Gabilondo 2008] Gabilondo, A.M.; Hostalot, C.; Garibi, J.M.; Meana, J.J.; Callado, L.F. Monoamine oxidase B activity is increased in human gliomas (2008), Neurochem. Int., 52, 230-234.
[Kersting 2007] Kersting, A.; Kroker, K.; Horstmann, J.; Baune, B.T.; Hohoff, C.; Mortensen, L.S.; Neumann, L.C.; Arolt, V.; Domschke, K. Association of MAO-A variant with complicated grief in major depression (2007), Neuropsychobiology, 56, 191-196.
[Sjoeberg 2008] Sjoeberg, R.L.; Ducci, F.; Barr, C.S.; Newman, T.K.; Dellosso, L.; Virkkunen, M.; Goldman, D. A non-additive interaction of a functional MAO-A VNTR and testosterone predicts antisocial behavior (2008), Neuropsychopharmacology, 33, 425-430.
[He 2008] He, X.J.; Uetsuka, K.; Nakayama, H. Neural progenitor cells are protected against MPTP by MAO-B inhibitors (2008), Neurotoxicology, 29, 1141-1146.
[Prevot 2007] Prevot, D.; Soltesz, Z.; Abello, V.; Wanecq, E.; Valet, P.; Unzeta, M.; Carpene, C. Prolonged treatment with aminoguanidine strongly inhibits adipocyte semicarbazide-sensitive amine oxidase and slightly reduces fat deposition in obese Zucker rats (2007), Pharmacol. Res., 56, 70-79.
[Culpepper 2008] Culpepper, L.; Kovalick, L.J. A review of the literature on the selegiline transdermal system: an effective and well-tolerated monoamine oxidase inhibitor for the treatment of depression (2008), Prim. Care Companion J. Clin. Psychiatry, 10, 25-30.
[Tadic 2007] Tadic, A.; Rujescu, D.; Mueller, M.J.; Kohnen, R.; Stassen, H.H.; Dahmen, N.; Szegedi, A. A monoamine oxidase B gene variant and short-term antidepressant treatment response (2007), Prog. Neuropsychopharmacol. Biol. Psychiatry, 31, 1370-1377.
[Domschke 2008] Domschke, K.; Hohoff, C.; Mortensen, L.S.; Roehrs, T.; Deckert, J.; Arolt, V.; Baune, B.T. Monoamine oxidase A variant influences antidepressant treatment response in female patients with Major Depression (2008), Prog. Neuropsychopharmacol. Biol. Psychiatry, 32, 224-228.
[Lee 2008a] Lee, B.C.; Yang, J.W.; Lee, S.H.; Kim, S.H.; Joe, S.H.; Jung, I.K.; Choi, I.G.; Ham, B.J. An interaction between the norepinephrine transporter and monoamine oxidase A polymorphisms, and novelty-seeking personality traits in Korean females (2008), Prog. Neuropsychopharmacol. Biol. Psychiatry, 32, 238-242.
[Upadhyay 2008b] Upadhyay, A.K.; Edmondson, D.E. Characterization of detergent purified recombinant rat liver monoamine oxidase B expressed in Pichia pastoris (2008), Protein Expr. Purif., 59, 349-356.
[Guersoy 2008] Guersoy, S.; Erdal, E.; Sezgin, M.; Barlas, I.O.; Aydeniz, A.; Alasehirli, B.; Sahin, G. Which genotype of MAO gene that the patients have are likely to be most susceptible to the symptoms of fibromyalgia? (2008), Rheumatol. Int., 28, 307-311.
[Real 2007] Real, C.; Popa, D.; Seif, I.; Callebert, J.; Launay, J.M.; Adrien, J.; Escourrou, P. Sleep apneas are increased in mice lacking monoamine oxidase A (2007), Sleep, 30, 1295-1302.
[Lecht 2007] Lecht, S.; Haroutiunian, S.; Hoffman, A.; Lazarovici, P. Rasagiline - a novel MAO B inhibitor in Parkinsons disease therapy (2007), Ther. Clin. Risk Manag., 3, 467-474.
[Buckholtz 2008] Buckholtz, J.W.; Meyer-Lindenberg, A. MAOA and the neurogenetic architecture of human aggression (2008), Trends Neurosci., 31, 120-129.
[Upadhyay 2008c] Upadhyay, A.K.; Borbat, P.P.; Wang, J.; Freed, J.H.; Edmondson, D.E. Determination of the oligomeric states of human and rat monoamine oxidases in the outer mitochondrial membrane and octyl beta-D-glucopyranoside micelles using pulsed dipolar electron spin resonance spectroscopy (2008), Biochemistry, 47, 1554-1566.
[Upadhyay 2009] Upadhyay, A.K.; Edmondson, D.E. Development of spin-labeled pargyline analogues as specific inhibitors of human monoamine oxidases A and B (2009), Biochemistry, 48, 3928-3935.
[Vilches-Herrera 2009] Vilches-Herrera, M.; Miranda-Sepulveda, J.; Rebolledo-Fuentes, M.; Fierro, A.; Luehr, S.; Iturriaga-Vasquez, P.; Cassels, B.K.; Reyes-Parada, M. Naphthylisopropylamine and N-benzylamphetamine derivatives as monoamine oxidase inhibitors (2009), Bioorg. Med. Chem., 17, 2452-2460.
[Wu 2009] Wu, J.B.; Chen, K.; Li, Y.; Lau, Y.F.; Shih, J.C. Regulation of monoamine oxidase A by the SRY gene on the Y chromosome (2009), FASEB J., 23, 4029-4038.
[Dunn 2008] Dunn, R.V.; Marshall, K.R.; Munro, A.W.; Scrutton, N.S. The pH dependence of kinetic isotope effects in monoamine oxidase A indicates stabilization of the neutral amine in the enzyme-substrate complex (2008), FEBS J., 275, 3850-3858.
[van Diermen 2009] van Diermen, D.; Marston, A.; Bravo, J.; Reist, M.; Carrupt, P.A.; Hostettmann, K. Monoamine oxidase inhibition by Rhodiola rosea L. roots (2009), J. Ethnopharmacol., 122, 397-401.
[Yoo 2009] Yoo, H.J.; Lee, S.K.; Park, M.; Cho, I.H.; Hyun, S.H.; Lee, J.C.; Yang, S.Y.; Kim, S.A. Family- and population-based association studies of monoamine oxidase A and autism spectrum disorders in Korean (2009), Neurosci. Res., 63, 172-176.
[Petzer 2009] Petzer, J.P.; Castagnoli, N.; Schwarzschild, M.A.; Chen, J.F.; Van der Schyf, C.J. Dual-target-directed drugs that block monoamine oxidase B and adenosine A(2A) receptors for Parkinsons disease (2009), Neurotherapeutics, 6, 141-151.
[Wang 2009b] Wang, J.; Edmondson, D.E. High-level expression and purification of rat monoamine oxidase A (MAO A) in Pichia pastoris: comparison with human MAO A (2009), Protein Expr. Purif., 70, 211-217.
[Edmondson 2009] Edmondson, D.E.; Binda, C.; Wang, J.; Upadhyay, A.K.; Mattevi, A. Molecular and mechanistic properties of the membrane-bound mitochondrial monoamine oxidases (2009), Biochemistry, 48, 4220-4230.
[Chimenti 2010a] Chimenti, F.; Secci, D.; Bolasco, A.; Chimenti, P.; Granese, A.; Carradori, S.; Maccioni, E.; Cardia, M.C.; Yanez, M.; Orallo, F.; Alcaro, S.; Ortuso, F.; Cirilli, R.; Ferretti, R.; Distinto, S.; Kirchmair, J.; Langer, T. Synthesis, semipreparative HPLC separation, biological evaluation, and 3D-QSAR of hydrazothiazole derivatives as human monoamine oxidase B inhibitors (2010), Bioorg. Med. Chem., 18, 5063-5070.
[Sugimoto 2010] Sugimoto, H.; Taguchi, Y.D.; Shibata, K.; Kinemuchi, H. Molecular characteristics of a single and novel form of carp (Cyprinus carpio) monoamine oxidase (2010), Comp. Biochem. Physiol. B, 155, 266-271.
[Prins 2010] Prins, L.H.; Petzer, J.P.; Malan, S.F. Inhibition of monoamine oxidase by indole and benzofuran derivatives (2010), Eur. J. Med. Chem., 45, 4458-4466.
[Maccioni 2010] Maccioni, E.; Alcaro, S.; Orallo, F.; Cardia, M.C.; Distinto, S.; Costa, G.; Yanez, M.; Sanna, M.L.; Vigo, S.; Meleddu, R.; Secci, D. Synthesis of new 3-aryl-4,5-dihydropyrazole-1-carbothioamide derivatives. An investigation on their ability to inhibit monoamine oxidase (2010), Eur. J. Med. Chem., 45, 4490-4498.
[Arslan 2010] Arslan, B.K.; Edmondson, D.E. Expression of zebrafish (Danio rerio) monoamine oxidase (MAO) in Pichia pastoris: purification and comparison with human MAO A and MAO B (2010), Protein Expr. Purif., 70, 290-297.
[McDonald 2010] McDonald, G.R.; Olivieri, A.; Ramsay, R.R.;, Holt, A. On the formation and nature of the imidazoline I2 binding site on human monoamine oxidase-B (2010), Pharmacol. Res., 62, 475-488.
[Zhang 2012] Zhang, Y.; Livingstone, J.; Hirasawa, E. Purification and characterisation of monoamine oxidase from Avena sativa (2012), Acta Physiol. Plant., 34, 1411-1419.
[Cui 2013] Cui, Z.; Zhang, Y.; Inoue, H.; Yogo, S.; Hirasawa, E. Purification and molecular analysis of a monoamine oxidase isolated from Narcissus tazetta (2013), Biosci. Biotechnol. Biochem., 77, 1728-1733.
[Aldeco 2011] Aldeco, M.; Arslan, B.K.; Edmondson, D.E. Catalytic and inhibitor binding properties of zebrafish monoamine oxidase (zMAO): comparisons with human MAO A and MAO B (2011), Comp. Biochem. Physiol. B, 159, 78-83.
[Milczek 2011] Milczek, E.M.; Binda, C.; Rovida, S.; Mattevi, A.; Edmondson, D.E. The gating residues Ile199 and Tyr326 in human monoamine oxidase B function in substrate and inhibitor recognition (2011), FEBS J., 278, 4860-4869.
[Rios-Solis 2015] Rios-Solis, L.; Mothia, B.; Yi, S.; Zhou, Y.; Micheletti, M.; Lye, G. High throughput screening of monoamine oxidase (MAO-N-D5) substrate selectivity and rapid kinetic model generation (2015), J. Mol. Catal. B, 120, 100-110 .
[Chirkova 2018] Chirkova, Z.; Kabanova, M.; Filimonov, S.; Abramov, I.; Petzer, A.; Engelbrecht, I.; Petzer, J.; Yu Suponitsky, K.; Veselovsky, A. An investigation of the monoamine oxidase inhibition properties of pyrrolo[3,4-f]indole-5,7-dione and indole-5,6-dicarbonitrile derivatives (2018), Drug Dev. Res., 79, 81-93 .
[Reis 2018] Reis, J.; Manzella, N.; Cagide, F.; Mialet-Perez, J.; Uriarte, E.; Parini, A.; Borges, F.; Binda, C. Tight-binding inhibition of human monoamine oxidase B by chromone analogs a kinetic, crystallographic, and biological analysis (2018), J. Med. Chem., 61, 4203-4212 .